FN3K (Homo sapiens): relations recorded in Comparative Toxicogenomics Database
This database curates links between chemicals and genes. Its gene-to-gene pairs are inferred by rule, often only because both genes are linked to the same chemical, so the cited papers may not show a direct effect.

FN3K has its expression controlled by TGFB1 [PMID 30165855].
FN3K is affected by 17beta-estradiol [PMID 30165855]; 2,2',4,4'-Tetrabromodiphenyl ether [PMID 31675489]; 2,4,6-tribromophenol [PMID 31675489]; 3,3',5,5'-tetrabromobisphenol A [PMID 31675489]; N(alpha)-methyl-L-tryptophan [PMID 31054353]; N-Nitrosopyrrolidine [PMID 32234424]; S-(1,2-dichlorovinyl)-L-cysteine [PMID 35811015]; aflatoxin B1 [PMID 19770486, 32234424]; aristolochic acid A [PMID 33212167]; benzo[a]pyrene [PMID 27901495, 32234424]; bisphenol A [PMID 31675489]; cadmium atom [PMID 24376830]; cisplatin [PMID 27392435]; decabromodiphenyl ether [PMID 31675489]; glycidyl methacrylate [PMID 36641056]; lipopolysaccharide [PMID 35811015]; paracetamol [PMID 29067470]; propanal [PMID 26079696]; sunitinib [PMID 31533062]; valproic acid [PMID 29154799].